Organism: Rattus norvegicus
Source: iPTMnet
Note: the organism is that of the substrates

Substrates (phosphorylation sites) (1):
- Rhoa (ras homolog family member A): S188 (UniProt); PMID 18420945

Enzyme: SLK
